Organism: Streptococcus sanguinis SK36
Source: RegPrecise 3
Regulator type: RNA regulatory element
Size: 3 genes in 1 operons
Method: comparative genomics reconstruction; positions are relative to the first gene's start codon

Regulated operons:
- thiX-thiY-thiZ. Element: TCCTATATATGGGAG... at -216 (score 44). Genes: thiX (SSA_2353): Thiamin ABC transporter, transmembrane component; thiY (SSA_2352): Thiamin ABC transporter, substrate-binding component; thiZ (SSA_2351): Thiamin ABC transporter, ATPase component.

Regulon: TPP regulon
Biological process: Thiamine biosynthesis
Effector: Thiamine pyrophosphate
Regulator family: RF00059
Regulog: TPP - Streptococcaceae
